KHDRBS1: innate immunity interactions
Curated in InnateDB. Organism: Homo sapiens.

- ACTB interacts with KHDRBS1 (physical association). coimmunoprecipitation, epithelial cell, cervical cancer cell line, PMID 17548472
- BMI1 interacts with KHDRBS1 (physical association). coimmunoprecipitation, epithelial cell, prostate gland, PMID 24457600; affinity chromatography technology, PMID 24457600
- EZH2 interacts with KHDRBS1 (physical association). anti bait coimmunoprecipitation, epithelial cell, prostate gland, PMID 24457600; affinity chromatography technology, PMID 24457600
- HNRNPA1 interacts with KHDRBS1 (physical association). coimmunoprecipitation, epithelial cell, cervical cancer cell line, PMID 17548472
- IL13 interacts with KHDRBS1 (physical association; IL13 dna). affinity chromatography technology, T cell, T-lymphocyte cell line, PMID 20051514
- RNF2 interacts with KHDRBS1 (physical association). anti bait coimmunoprecipitation, epithelial cell, prostate gland, PMID 24457600; affinity chromatography technology, PMID 24457600
- SUZ12 interacts with KHDRBS1 (physical association). anti bait coimmunoprecipitation, epithelial cell, prostate gland, PMID 24457600; affinity chromatography technology, PMID 24457600